Dacarbazine
Mus musculus, Comparative Toxicogenomics Database, MeSH D003606

Interactions in context:
- [Dacarbazine co-treated with Dinitrochlorobenzene] results in increased expression of IFNG mRNA (PMID 12202904)
- [Dacarbazine co-treated with Dinitrochlorobenzene] results in increased expression of IL6 mRNA (PMID 12202904)
- MGMT gene mutant form results in increased susceptibility to Dacarbazine (PMID 11023546, 15010317)
- [Dacarbazine co-treated with Dinitrochlorobenzene] results in increased expression of TNF mRNA (PMID 12202904)

Effects on cell and tissue processes:
- Dacarbazine results in increased apoptotic process, in Intestine, Small, Epithelium (PMID 10753191)
- Metyrapone inhibits the reaction [Dacarbazine results in increased apoptotic process], in Intestine, Small, Epithelium (PMID 10753191)
- O(6)-benzylguanine inhibits the reaction [Dacarbazine results in increased apoptotic process], in Intestine, Small, Epithelium (PMID 10753191)
